Compound: 5-Chloro-1,2,4-trihydroxybenzene
KEGG compound C07102

[Properties]
  Formula: C6H5ClO3
  Exact mass: 159.9927
  Mol weight: 160.55

[Reactions]
  5-Chloro-1,2,4-trihydroxybenzene <=> 2-Hydroxy-1,4-benzoquinone + Hydrochloric acid (R05388, EC 4.5.1.-)
  5-Chloro-2-hydroxy-p-benzoquinone + NADH + H+ <=> 5-Chloro-1,2,4-trihydroxybenzene + NAD+ (R11093)

[Pathways]
  Chlorocyclohexane and chlorobenzene degradation (map00361)
  Metabolic pathways (map01100)
  Microbial metabolism in diverse environments (map01120)

[Cross-references]
  CAS: 119290-91-4
  PubChem: 9313
  NIKKAJI: J725.522E
